Curated chemical-gene interactions, Comparative Toxicogenomics Database
Organism: Rattus norvegicus

The compound results in increased expression of mRNA:
- Ccnh, Cxcr3, Dao, Des, Gle1, Kcna4, Kctd3, Khdrbs2, Lap3, Lsm1, Nap1l2, Ngly1, Prkx, Psip1, Serinc1, Slc23a2, Slc4a7, Smc2, Tent2, Tmt1b, Zfp266 (PMID 20345932)

The compound results in decreased expression of mRNA:
- Acvrl1, Arhgef1, Cacnb1, Dbp, Hcn2, Hdac10, Phldb1, Trdmt1, Vars2, Xrcc1 (PMID 20345932)

The compound results in decreased expression of protein:
- Atg7, Bcl2, Cat, Gpx1, Hmox1, Mtor, Nfe2l2, Nox1, Sod1 (PMID 37098359)

The compound results in increased activity of protein:
- Casp3, Il1b, Tnf, Tp53 (PMID 37098359)
- Got1, Gpt (PMID 37572749)

The compound results in increased expression of protein:
- ABCB1, Abcc1, Abcc2 (PMID 18473823)
- Cycs, Gja1 (PMID 37098359)

The compound results in decreased activity of protein:
- Amy1, Gpx1, Sod1 (PMID 37572749)

Interactions in context:
- Amino Acids, Peptides, and Proteins inhibits the reaction [the compound results in increased expression of ABCB1 protein] (PMID 18473823)
- Quercetin inhibits the reaction [the compound results in decreased expression of ATG7 protein] (PMID 37098359)
- Quercetin inhibits the reaction [the compound results in decreased expression of BCL2 protein] (PMID 37098359)
- Quercetin inhibits the reaction [the compound results in increased activity of CASP3 protein] (PMID 37098359)
- Quercetin inhibits the reaction [the compound results in decreased expression of CAT protein] (PMID 37098359)
- Quercetin inhibits the reaction [the compound results in increased expression of CYCS protein] (PMID 37098359)
- Quercetin inhibits the reaction [the compound results in increased expression of GJA1 protein] (PMID 37098359)
- Quercetin inhibits the reaction [the compound results in decreased expression of GPX1 protein] (PMID 37098359)
- Quercetin inhibits the reaction [the compound results in decreased expression of HMOX2 protein] (PMID 37098359)
- Quercetin inhibits the reaction [the compound results in increased activity of IL1B protein] (PMID 37098359)
- Quercetin inhibits the reaction [the compound results in decreased expression of MTOR protein] (PMID 37098359)
- Quercetin inhibits the reaction [the compound results in decreased expression of NFE2L2 protein] (PMID 37098359)
- Quercetin inhibits the reaction [the compound results in decreased expression of NOX1 protein] (PMID 37098359)
- Quercetin inhibits the reaction [the compound results in decreased expression of SOD1 protein] (PMID 37098359)
- Quercetin inhibits the reaction [the compound results in increased activity of TNF protein] (PMID 37098359)
- Quercetin inhibits the reaction [the compound results in increased activity of TP53 protein] (PMID 37098359)

Effects on cell and tissue processes:
- the compound results in decreased cell redox homeostasis, in Parotid Gland (PMID 37572749)
- the compound affects excitatory postsynaptic potential, in Brain (PMID 19888964)
- omega-agatoxin-Aa4b inhibits the reaction [the compound affects excitatory postsynaptic potential], in Brain (PMID 19888964)
- the compound inhibits the reaction [Isoflurophate results in decreased motor behavior] (PMID 30859209)
- the compound results in increased negative regulation of follicle-stimulating hormone secretion, in Blood, Serum (PMID 37098359)
- Quercetin inhibits the reaction [the compound results in increased negative regulation of follicle-stimulating hormone secretion], in Blood, Serum (PMID 37098359)
- the compound results in increased negative regulation of glutathione biosynthetic process, in Testis (PMID 37098359)
- Quercetin inhibits the reaction [the compound results in increased negative regulation of glutathione biosynthetic process], in Testis (PMID 37098359)
- the compound results in increased negative regulation of luteinizing hormone secretion, in Blood, Serum (PMID 37098359)
- Quercetin inhibits the reaction [the compound results in increased negative regulation of luteinizing hormone secretion], in Blood, Serum (PMID 37098359)
- the compound results in increased negative regulation of mitochondrial membrane potential, in Testis, Spermatozoa, Mitochondria (PMID 37098359)
- Quercetin inhibits the reaction [the compound results in increased negative regulation of mitochondrial membrane potential], in Testis, Spermatozoa, Mitochondria (PMID 37098359)
- the compound results in increased negative regulation of testosterone secretion, in Blood, Serum (PMID 37098359)
- Quercetin inhibits the reaction [the compound results in increased negative regulation of testosterone secretion], in Blood, Serum (PMID 37098359)
- the compound results in increased positive regulation of cell population proliferation, in Testis, Spermatozoa, Seminiferous Tubules (PMID 37098359)
- the compound inhibits the reaction [Isoflurophate results in increased positive regulation of cytosolic calcium ion concentration], in Hippocampus, Neurons (PMID 30859209)
- the compound results in increased positive regulation of lipid catabolic process, in Parotid Gland (PMID 37572749)
- the compound results in increased positive regulation of lipid catabolic process, in Testis (PMID 37098359)
- Quercetin inhibits the reaction [the compound results in increased positive regulation of lipid catabolic process], in Testis (PMID 37098359)
- the compound results in increased positive regulation of necrotic cell death, in Testis, Spermatozoa, Seminiferous Tubules (PMID 37098359)
- Quercetin inhibits the reaction [the compound results in increased positive regulation of necrotic cell death], in Testis, Spermatozoa, Seminiferous Tubules (PMID 37098359)
- the compound results in decreased sperm motility, in Blood, Serum (PMID 37098359)
- Quercetin inhibits the reaction [the compound results in decreased sperm motility], in Blood, Serum (PMID 37098359)

Compound: Levetiracetam (MeSH D000077287)
